ctaBCDEFG
Bacillus subtilis 168, DBTBS 4.1

Genes
Genes Synonyms Direction Genome position Function COG ID
ctaB
+ 1559309..1560226 COG0109O
ctaC
+ 1560466..1561536 COG1622C
ctaD
+ 1561569..1563437 COG0843C
ctaE
+ 1563437..1564060 COG1845C
ctaF
+ 1564063..1564395 COG3125C
ctaG
+ 1564422..1565315 COG3336S

Operon evidence: RNAse protection mapping of the 3' terminus of the ctaB transcript; genome analysis
Reference: Liu X & Taber HW (1998)
Comments: The RNAse protection mapping of the 3' end showed that ctaB transcription ends at the end of the stem-loop downstream of ctaB. A longer transcript was also detected, which may be due to glucose-mediated readthrough at the ctaB terminator.

Promoters

Binding factor Regulation Location Absolute position Binding seq.(cis-element) Experimental evidence
ResD Positive ND 1559161..1559191 TTGGTAAAATTCATAAAAAGTTCACAAATAA Liu X, et al. (1998): DB
Zhang X & Hulett FM (2000): GS FT

Terminator

Terminator sequence Absolute position Position from stop codon Free energy [kcal/mol] Downstream of
CCTTGACCTCTTGTTTAATCAGGCGGCTTTACTTTTAT
      >>>>>>>      <<<<<<<
1560294..1560313
68..87
-5.0
ctaB
ACGATATCATAAAAGGTACAGCGAAATATGCTGTACCTTTTCGTTACATTTG
              >>>>>>>>>     <<<<<<<<<
1565318..1565340
3..25
-15.5
ctaG
